pyripyropene A biosynthetic gene cluster (FunBGCs FBGC00195)

Organism: Penicillium coprobium PF1169
Core enzymes: HR-PKS, TC (Pyr4), PT (UbiA)

Genes, in cluster order
- ppb1 (Pencop__000003; Pencop_:cds.g3.t1; 556 aa, -): CoA ligase Ppb1
- ppb2 (Pencop__000003; Pencop_:cds.g3.t1; 2447 aa, -): polyketide synthase Ppb2
- ppb3 (Pencop__000004; Pencop_:cds.g4.t1; 513 aa, +): cytochrome P450 monooxygenase Ppb3
- ppb4 (Pencop__000005; Pencop_:cds.g5.t1; 505 aa, +): cytochrome P450 monooxygenase Ppb4
- ppb5 (Pencop__000006; Pencop_:cds.g6.t1; 241 aa, +): terpene cyclase Ppb5
- ppb6 (Pencop__000007; Pencop_:cds.g7.t1; 464 aa, +): FAD-dependent monooxygenase Ppb6
- ppb7 (Pencop__000008; Pencop_:cds.g8.t1; 317 aa, +): UbiA-like prenyltransferase Ppb7
- ppb8 (Pencop__000009; Pencop_:cds.g9.t1; 522 aa, -): acetyltransferase Ppb8
- ppb9 (Pencop__000010; Pencop_:cds.g10.t1; 434 aa, +): acetyltransferase Ppb9

References: PMID 21224862, doi:10.1038/ja.2010.162